Regulon: IscR regulon
Organism: Escherichia coli str. K-12 substr. MG1655
Source: RegPrecise 3
Regulator type: Transcription factor
Regulation mode: activator (repressor)
Size: 10 genes in 3 operons
Method: comparative genomics reconstruction; positions are relative to the first gene's start codon
Biological process: Iron-sulfur cluster biogenesis
Effector: Iron-sulfur cluster redox state
Regulator family: Rrf2
Regulator locus tag: b2531
Regulog: IscR - Enterobacteriales

Regulated operons:
- iscR-iscS-iscU-iscA-hscB-hscA-fdx-yfhJ. Sites: ATACCCGACTAAATCAGTCAAGTAA at -133 (score 6.7); ATAGTTGACCAATTTACTCGGGAAT at -108 (score 5.8). Genes: iscR (b2531): Iron-sulfur cluster regulator IscR; iscS (b2530): Cysteine desulfurase (EC 2.8.1.7), IscS subfamily; iscU (b2529): Iron-sulfur cluster assembly scaffold protein IscU; iscA (b2528): Iron binding protein IscA for iron-sulfur cluster assembly; hscB (b2527): co-chaperone protein HscB; hscA (b2526): Chaperone protein HscA; fdx (b2525): ferredoxin, 2Fe-2S type, ISC system; yfhJ (b2524): putative Fe-S cluster assembly protein.
- nfuA. Site: ATAACCAACTAAAATAGTCAACTAT at -37 (score 6.9). Genes: nfuA (b3414): NfuA Fe-S protein maturation.
- erpA. Site: ATACTTGAACGAAATACCAGGGTAT at -89 (score 4.9). Genes: erpA (b0156): ErpA, essential respiratory protein A / probable iron binding protein from the HesB_IscA_SufA family.
